Cbfa2t3: innate immunity interactions
Curated in InnateDB. Organism: Mus musculus.

- Complex of 4 interactors (physical association; Sfpi1 dna). anti bait coimmunoprecipitation, bone marrow, PMID 21518930
- Tal1 interacts with Cbfa2t3 (physical association). chromatin immunoprecipitation assay, hematopoietic progenitor cell, hematopoietic cell line, PMID 19346495